Relations of Homo sapiens SLC23A1 in Comparative Toxicogenomics Database, through Pathway Commons
Gene-to-gene relations here were derived automatically, often by joining two papers through a shared chemical. They need not mean that one gene acts on the other.

SLC23A1 changes the state of AGT [PMID 20519558, 31144504]; BID [PMID 17879260, 20519558, 23711929]; C5 [PMID 10777245, 20519558]; CASP3 [PMID 16867262, 17301063, 20519558, 22678527, 23711929]; CASP7 [PMID 17301063, 20519558]; CXCL8 [PMID 16715183, 20519558]; HIF1A [PMID 19263519, 20519558]; LDHA [PMID 20519558, 26270818]; PARP1 [PMID 16407847, 17301063, 20519558, 22678527]; PTK2 [PMID 12750841, 16124896, 16407847, 17618090, 17879260, 20519558 and 6 more]; S100A2 [PMID 20519558, 21924240]; S100A4 [PMID 20519558, 21924240]; VHL [PMID 19263519, 20519558].
SLC23A1 controls production of L-ascorbic acid [PMID 20519558].
SLC23A1 has its expression controlled by PPARA [PMID 19710929].
SLC23A1 is affected by 17beta-estradiol [PMID 20106945]; L-ascorbic acid [PMID 20471816]; N(alpha)-methyl-L-tryptophan [PMID 31054353]; O-methyleugenol [PMID 32234424]; Vanadium [PMID 19000753]; aflatoxin B1 [PMID 19770486, 20106945, 27153756, 30157460]; aldehyde [PMID 25014914]; benzo[a]pyrene [PMID 27901495, 30157460, 32234424]; benzo[e]pyrene [PMID 30157460]; bilirubin IXalpha [PMID 18706437]; bisphenol A [PMID 25181051, 31715268, 33376534]; butanal [PMID 26079696]; copper(II) sulfate [PMID 19549813]; cyclosporin A [PMID 20106945, 21632981, 25562108, 27989131]; methapyrilene [PMID 30157460]; paracetamol [PMID 29067470]; pentanal [PMID 26079696]; perfluorononanoic acid [PMID 32588087]; pirinixic acid [PMID 19710929]; propanal [PMID 26079696]; quercetin [PMID 11834736, 21632981]; silicon dioxide [PMID 25895662]; taurocholic acid [PMID 18706437]; ursodeoxycholic acid [PMID 18706437]; valproic acid [PMID 25979313, 29154799].